Organism: Homo sapiens

Regulation collected from pathway and interaction resources:
1. FOXP3 (Forkhead box protein P3) regulates transcription of [this gene product] [HTRIdb; PMID 20554955]
2. Small molecules without a cited paper, each acts on [this gene product]: 387447 [CancerDrugsDB]
3. Binding partners, no direction known: APP [HINT, HPRD; PMID 20861008, 26957636, 30258049, 30700553, 11827488]; SERPINA1 [HINT, HPRD; PMID 11057674, 12860985]; TFPI [HINT, HPRD; PMID 30700553, 7498454]

Intercellular roles and location: ecm regulator, extracellular, intracellular, ligand, receptor, secreted, secreted enzyme, secreted peptidase

Target: PRSS3
Identifier: P35030
Protein name: Trypsin-3